Klrg1 (MGI:MGI:1355294)
GO-CAM causal activity model. Organism: Mus musculus.

Annotated activities:
- Klrg1 has carbohydrate binding [author statement supported by traceable reference: PMID 9862665]
- Klrg1 acts causally upstream of or within cell surface receptor signaling pathway [author statement supported by traceable reference: PMID 9862665]